HSD17B1P1 (Homo sapiens): relations recorded in Comparative Toxicogenomics Database

HSD17B1P1 is affected by aristolochic acid A [PMID 33212167].